Organism: Mus musculus
Source: miRTarBase
Content: experimentally tested microRNA to target interactions; genes are those of the organism named

Weak evidence from HITS-CLIP聽, PMID 24038734 (1):
Fam120c

microRNA: hsa-miR-4279
